Regulon: SPL7 regulon
Species: Arabidopsis thaliana
Database: ATRM (Arabidopsis Transcriptional Regulatory Map)
Regulator gene: AT5G18830, squamosa promoter binding protein-like 7

Activated targets (6):
- FRO3 (AT1G23020), ferric reduction oxidase 3: PMID 19122104
- COPT2 (AT3G46900), copper transporter 2: PMID 19122104
- AT3G56240, copper chaperone: PMID 19122104
- YSL2 (AT5G24380), YELLOW STRIPE like 2: PMID 19122104
- COPT1 (AT5G59030), copper transporter 1: PMID 19122104
- AT5G59520, ZRT/IRT-like protein 2: PMID 19122104
